TP53: pathway-derived functional interactions
Reactome functional interaction network. Organism: Homo sapiens.

TP53 acts on [activation, expression control, inhibition, same complex, same reaction, shared input] JUN.
TP53 acts on [activation, same complex, shared input] EP400.
TP53 acts on [activation] BAX, LMNB1.
TP53 acts on [catalysis, expression control, same complex, shared input] PML.
TP53 acts on [catalysis, expression control] DDB2, FAS, GADD45A, PTEN, TNFRSF10A, TNFRSF10B, TP53I3.
TP53 acts on [catalysis, inhibition, same complex, shared input] MDM4.
TP53 acts on [catalysis, same complex, shared input] GTSE1, RPS27A, UBA52, UBB, UBC.
TP53 acts on [catalysis] ADGRB1, APAF1, CRYZ, GADD45B, GADD45G, SERPINB5, THBS1, VAT1, VAT1L.
TP53 acts on [expression control, same complex, shared input] BAK1, BCL2, BCL2L1, HIPK1.
TP53 acts on [expression control, shared input] BBC3.
TP53 acts on [expression control] ABCB1, AIFM2, ALDH1A3, ANTXR1, APCS, AQP1, BCL3, BIRC5, CABLES1, CASP1, CAV1, CCNB1, CCND1, CCNH, CDKN1A, CLK1, COQ7, CTNNB1, CX3CL1, CXCL8, DKK1, DUSP1, EEF1A1, EEF1A2, EGFR, EI24, EPCAM, EPHA2, ERBB2, ETS1, ETS2, EZH2, GAMT, GDF15, GML, HMGN2, HRAS, HSP90AB1, IFI16, IGFBP3, KLK3, KLKB1, LIG1, LIG4, LITAF, MAD1L1, MAP4, MBD4, MMP13, MMP2, MSH2, MUC2, MYC, NANOS3, NFATC4, NME1, NOL3, NOS2, NTHL1, P2RX1, P2RX4, PCNA, PEG3, PIAS3, PLK1, PMAIP1, POLD1, PPP1R7, PTGS1, PTTG1, RRM2B, S100B, SESN1, SFN, SIAH1, SIVA1, SSTR2, STAT3, TBXAS1, TERT, TFRC, TGFA, TK1, TOP2A, TP53TG5, TP73, TRIM22, TUBA4A, TYMS, TYR, TYRP1, VCAN, VEGFA, XPC.
TP53 acts on and is acted on by [activation, catalysis, expression control] CHEK1.
TP53 acts on and is acted on by [catalysis, expression control] PRKAB1, WRN.
TP53 acts on and is acted on by [expression control, same complex, shared input] FOS.
TP53 acts on and is acted on by [expression control, same reaction] EGR1.
TP53 acts on and is acted on by [expression control] NFIC, RELA.
TP53 acts on and is inhibited (-) by [activation, expression control, inhibition] TP63.
TP53 acts on and is inhibited (-) by [activation, inhibition, same complex, shared input] NR3C1.
TP53 acts on and is inhibited (-) by [activation, inhibition] CHD3, CHD4, HDAC1, HDAC2, HDAC3, HDAC5, HDAC7, MBD3, MECOM, MTA1, MTA2, MTA3, NR2E1, RBBP4, RBBP7, SALL4, SNAI1, SNAI2, ZNF420.
TP53 acts on and is inhibited (-) by [expression control, inhibition] AKT1.
TP53 inhibits (-) [catalysis, inhibition, same complex, shared input] CDKN2A.
TP53 inhibits (-) [inhibition, same complex, same reaction, shared input] ZNF385A.
TP53 inhibits (-) [inhibition, same reaction] KAT2A, TADA2B.
TP53 inhibits (-) [inhibition] PIK3CA, SMARCA4.
TP53 inhibits (-) and is acted on by [activation, catalysis, inhibition] SMYD2.
TP53 inhibits (-) and is acted on by [activation, inhibition, same complex, same reaction, shared input] SP1.
TP53 inhibits (-) and is acted on by [activation, inhibition] CEBPZ, FOXA1, UBE2D1.
TP53 inhibits (-) and is acted on by [catalysis, inhibition, same reaction] TAF9.
TP53 is acted on by [activation, catalysis, same complex] USP7.
TP53 is acted on by [activation, catalysis] ATM, ATR, AURKA, CDK2, CHEK2, DYRK2, KAT5, KMT5A, MAPK11, MAPK14, PLK3.
TP53 is acted on by [activation, expression control] YY1.
TP53 is acted on by [activation, same complex, same reaction, shared input] MAPK8, MAPK9.
TP53 is acted on by [activation, same complex, shared input] HIPK2, PRMT5, TTC5.
TP53 is acted on by [activation] BDNF, CCNA2, CSNK1A1, CSNK1D, CSNK1E, CSNK1G1, CSNK1G2, CSNK1G3, E4F1, FBXO11, GSK3B, KAT2B, KAT8, NGFR, PRKCD, SETD7, SIK1, SORT1, TRAF6, TRIM28, ZNF274.
TP53 is acted on by [catalysis, expression control] TAF1.
TP53 is acted on by [catalysis, same complex, shared input] BARD1, BRCA1, SIRT1.
TP53 is acted on by [catalysis] ADRM1, ATRIP, BLM, BRIP1, CDK5, CDK5R1, CSNK2A1, CSNK2A2, CSNK2B, DNA2, EHMT1, EHMT2, EIF2AK2, EXO1, HTT, HUS1, IGBP1, KAT6B, MAPK12, MAPK13, MAPKAPK5, MRE11, NBN, PRKAA1, PRKAA2, PRKAB2, PRKAG1, PRKAG2, PRKAG3, PSMA1, PSMA2, PSMA3, PSMA4, PSMA5, PSMA6, PSMA7, PSMB1, PSMB2, PSMB3, PSMB4, PSMB5, PSMB6, PSMB7, PSMC1, PSMC2, PSMC3, PSMC4, PSMC5, PSMC6, PSMD1, PSMD11, PSMD12, PSMD13, PSMD14, PSMD2, PSMD3, PSMD6, PSMD7, PSMD8, RAD1, RAD17, RAD50, RAD9A, RAD9B, RBBP8, RFC2, RFC3, RFC4, RFC5, RFFL, RHNO1, RMI1, RMI2, RNF34, RPA1, RPA2, RPA3, SEM1, SETD9, SSRP1, SUPT16H, TAF10, TAF11, TAF12, TAF13, TAF15, TAF1L, TAF2, TAF3, TAF4, TAF4B, TAF5, TAF6, TAF7, TAF9B, TBP, TOP3A, TOPBP1, TP53RK, TPX2.
TP53 is acted on by [expression control, same complex, shared input] HIF1A.
TP53 is acted on by [expression control] NFKB1, PAX2, PAX5, PAX8, STAT1, USF1, WT1, ZNF263.
TP53 is functionally linked, without direction, to [activation, catalysis, expression control, inhibition, same complex, same reaction, shared input] EP300.
TP53 is functionally linked, without direction, to [activation, catalysis, inhibition, same complex, same reaction, shared input] CREBBP.
TP53 is functionally linked, without direction, to [activation, catalysis, inhibition, same complex, shared input] MDM2.
TP53 is functionally linked, without direction, to [activation, inhibition, same complex, shared input] POU4F1.
TP53 is functionally linked, without direction, to [activation, inhibition] ASF1A, CABIN1, H1-0, HIRA, HMGA1, HMGA2, UBN1.
TP53 is functionally linked, without direction, to [expression control, inhibition] RB1.
TP53 is functionally linked, without direction, to [same complex, same reaction, shared input] ATF2, JMY, POU4F2, PPP1R13B, TFDP1, TP53BP2.
TP53 is functionally linked, without direction, to [same complex, shared input] AURKB, BANP, BCL2A1, BCL2L2, BRD7, BRPF1, CARM1, CCT2, CCT3, CCT4, CCT5, CCT6A, CCT7, CCT8, COP1, DDX5, DGCR8, DPPA2, DPPA4, DROSHA, E2F4, ING2, ING5, KAT6A, L3MBTL1, MCL1, MEAF6, MYB, NEDD8, NFYA, NFYB, NFYC, NOC2L, NUAK1, OTUB1, PIN1, PRKDC, PRMT1, RBL2, RUNX3, SIN3A, STK11, TCP1, TFDP2, TP53INP1, XRCC5, XRCC6.
TP53 is functionally linked, without direction, to [same complex] USP10, USP24, USP42.
TP53 is functionally linked, without direction, to [same reaction] CSE1L, E2F1, E2F2, E2F3, MAF1, PPARG, TRRAP.
TP53 is functionally linked, without direction, to [shared input] COPS5, SUMO2, SUMO3, UBE2I.
TP53 is inhibited by (-) [inhibition, same complex, shared input] PHF20, PPP1R13L.
TP53 is inhibited by (-) [inhibition] SKP2.